Fur regulon
Cupriavidus taiwanensis, RegPrecise 3

Biological process: Iron homeostasis
Effector: Iron ion, (Fe2+)
Regulator family: FUR
Regulator locus tag: RALTA_B0107, RALTA_A2618
Regulog: Fur - Ralstonia
Regulator type: Transcription factor
Regulation mode: repressor (activator)
Size: 25 genes in 16 operons
Method: comparative genomics reconstruction; positions are relative to the first gene's start codon

Regulated operons:
- RALTA_B1811. Site: TATGAGAATGATTGTTATT at -153 (score 5). Genes: RALTA_B1811: TonB-dependent outer membrane iron transport protein.
- fhuA2-RALTA_B1230. Site: AATGACAATGATTTGCATT at -62 (score 4.8). Genes: fhuA2 (RALTA_B1229): TonB-dependent siderophore transporter, hydroxamate-type; RALTA_B1230: conserved hypothetical protein; putative Membrane protein; DUF337,Uncharacterized iron-regulated membrane protein.
- fhuA1. Site: ATCACGAATCATTCCTATT at -84 (score 4.2). Genes: fhuA1 (RALTA_B0923): TonB-dependent siderophore transporter, hydroxomate-type.
- RALTA_B2199. Site: AATGCGAATTATTCGCATT at -67 (score 5). Genes: RALTA_B2199: Putative TonB-dependent siderophore transporter.
- RALTA_B0125-RALTA_B0126-RALTA_B0127. Site: AATGCGAATTGTTATCATT at -157 (score 5.2). Genes: RALTA_B0125: putative component of iron permease; RALTA_B0126: Uncharacterized iron-regulated membrane protein, DUF337 family; RALTA_B0127: putative iron uptake protein.
- fhuA3. Site: AACAAGAATTATTCTCATT at -57 (score 5.3). Genes: fhuA3 (RALTA_B1494): TonB-dependent siderophore transporter, hydroxamate-type.
- RALTA_A1365. Site: AATGCGAATCATTATTATT at -46 (score 5.4). Genes: RALTA_A1365: putative transmembrane lipoprotein.
- RALTA_A2655. Site: AATAGGAATAATTCGCAAT at -92 (score 4.7). Genes: RALTA_A2655: putative iron-regulated TonB-dependent transporter.
- aleB. Site: ATCGAGAATCATTATCATT at -70 (score 5.1). Genes: aleB (RALTA_B0897): putative iron-regulated TonB-dependent siderophore transporter.
- RALTA_A1364-RALTA_A1363. Site: AATGCGAATCATTATTATT at -330 (score 5.4). Genes: RALTA_A1364: putative transmembrane lipoprotein; RALTA_A1363: Uncharacterized iron-regulated membrane protein, DUF337 family.
- RALTA_A0777. Site: ATTGAGAATCATTATCATT at -84 (score 5.6). Genes: RALTA_A0777: putative exported protein.
- RALTA_A2040. Site: AATGATAACAATTCTCATT at -108 (score 5.6). Genes: RALTA_A2040: hemin uptake protein.
- RALTA_B2301. Site: TTTGAGAATCACTCGCATT at -101 (score 4.2). Genes: RALTA_B2301: TonB-dependent outer membrane transporter for Fe(III)-dicitrate.
- tonB-exbB1-exbD1. Site: AATAAGAATCATTATCGTT at -206 (score 5.3). Genes: tonB (RALTA_A2036): Component of outer membrane metal uptake system, TonB family; exbB1 (RALTA_A2037): Component of outer membrane metal uptake system, ExbB family; exbD1 (RALTA_A2038): Component of outer membrane metal uptake system, ExbD family.
- bfd-bfr1. Site: AATGGGAATTGTTATCATT at -56 (score 5.2). Genes: bfd (RALTA_A0266): Bacterioferritin-associated ferredoxin; bfr1 (RALTA_A0267): Bacterioferritin.
- feoA-feoB-RALTA_B0075. Site: AATGAAAACGATTTTCATT at -83 (score 5.2). Genes: feoA (RALTA_B0077): Ferrous iron transport protein A; feoB (RALTA_B0076): Ferrous iron transport protein B; RALTA_B0075: putative transmembrane protein involved in ferrous iron transport.
